Ortholog: structural maintenance of chromosomes flexible hinge domain-containing protein 1
KEGG ortholog K23113
Symbol: SMCHD1

Diseases:
  Facioscapulohumeral muscular dystrophy (H00591)

Functional classification:
  KEGG Orthology (KO) > Brite Hierarchies > Protein families: genetic information processing > Chromosome and associated proteins
  KEGG Orthology (KO) > Brite Hierarchies > Protein families: genetic information processing > DNA repair and recombination proteins
  Chromosome and associated proteins > Eukaryotic type > Heterochromatin formation proteins > Other heterochromatin formation proteins
  DNA repair and recombination proteins > Eukaryotic type > DSBR (double strand breaks repair) > NHEJ (non-homologous end-joining) > Other NHEJ factors

Genes in model organisms:
  Homo sapiens (human): SMCHD1
  Mus musculus (house mouse): Smchd1
  Arabidopsis thaliana (thale cress): GMI1
  Rattus norvegicus (rat): Smchd1
  Danio rerio (zebrafish): smchd1

References:
  Tang M et al. Structural maintenance of chromosomes flexible hinge domain containing 1 (SMCHD1) promotes non-homologous end joining and inhibits homologous recombination repair  upon DNA damage. J Biol Chem 289:34024-32 (2014) doi:10.1074/jbc.M114.601179
  Nozawa RS et al. Human inactive X chromosome is compacted through a PRC2-independent SMCHD1-HBiX1 pathway. Nat Struct Mol Biol 20:566-73 (2013) doi:10.1038/nsmb.2532
